RHEA:33087: 5,8-dihydroxy-2-naphthoate synthase

Enzyme classification: EC 4.1.99.29, 5,8-dihydroxy-2-naphthoate synthase
Equation: cyclic dehypoxanthinylfutalosinate = 1,4-dihydroxy-6-naphthoate + dihydroxyacetone
Left side:
- cyclic dehypoxanthinylfutalosinate [cyclic dehypoxanthinylfutalosinate(1−)]: CHEBI:64270; formula C14H13O7, charge -1; SMILES O=C([O-])c1ccc2c(c1)C(=O)CC[C@@]21OC(O)[C@H](O)[C@@H]1O
Right side:
- 1,4-dihydroxy-6-naphthoate: CHEBI:64254; formula C11H7O4, charge -1; SMILES O=C([O-])c1ccc2c(O)ccc(O)c2c1
- dihydroxyacetone: CHEBI:16016; formula C3H6O3, charge 0; SMILES O=C(CO)CO
Reaction SMILES (left to right): O=C([O-])C1=CC2=C(C=C1)[C@@]1(CCC2=O)OC(O)[C@H](O)[C@@H]1O>>O=C([O-])C1=CC2=C(C=C1)C(O)=CC=C2O.O=C(CO)CO
Status: approved, chemically balanced.
Cross-references: MetaCyc RXN-10622

Enzymes curated in Swiss-Prot (2 proteins, 2 organisms):
- Thermus thermophilus (strain ATCC 27634 / DSM 579 / HB8): mqnD, 1,4-dihydroxy-6-naphtoate synthase (Q5SI12; experimental; PMID:18801996)
- Streptomyces coelicolor (strain ATCC BAA-471 / A3(2) / M145): mqnD, 1,4-dihydroxy-6-naphtoate synthase (Q9KXN1; by sequence model)

Literature: PMID:18801996, PMID:21489995, PMID:34143602, PMID:21098241
